RHEA:74943: a (3R)-3-{[carboxy(hydroxy)methyl]amino}fatty acid + 2-oxoglutarate + O2 = a (3R)-3-isocyanyl-fatty acid + succinate + 2 CO2 + 2 H2O

Left side:
- a (3R)-3-{[carboxy(hydroxy)methyl]amino}fatty acid [(3R)-3-{[carboxy(hydroxy)methyl]amino}fatty acid zwitterion(1−)]: CHEBI:193082; formula C5H7NO5R, charge -1; SMILES *[C@H](CC(=O)[O-])[NH2+]C(O)C(=O)[O-]
- 2-oxoglutarate [2-oxoglutarate(2−)]: CHEBI:16810; formula C5H4O5, charge -2; SMILES O=C([O-])CCC(=O)C(=O)[O-]
- O2 [dioxygen]: CHEBI:15379; formula O2, charge 0; SMILES O=O
Right side:
- a (3R)-3-isocyanyl-fatty acid [(3R)-3-isocyanyl-fatty acid anion]: CHEBI:193084; formula C4H3NO2R, charge -1; SMILES *[C@H](CC(=O)[O-])[N+]#[C-]
- succinate [succinate(2−)]: CHEBI:30031; formula C4H4O4, charge -2; SMILES O=C([O-])CCC(=O)[O-]
- 2 x CO2 [carbon dioxide]: CHEBI:16526; formula CO2, charge 0; SMILES O=C=O
- 2 x H2O [water]: CHEBI:15377; formula H2O, charge 0; SMILES O
Reaction SMILES (left to right): *[C@H](CC(=O)[O-])[NH2+]C(O)C(=O)[O-].O=C([O-])CCC(=O)C(=O)[O-].O=O>>*[C@H](CC(=O)[O-])[N+]#[C-].O=C([O-])CCC(=O)[O-].O=C=O.O=C=O.[H]O[H].[H]O[H]
Status: approved, chemically balanced.
Cross-references: MetaCyc RXN-22674
Comment: RHEA:74943 part of RHEA:74931
General form of 1 reaction(s):
- (3R)-3-{[carboxy(hydroxy)methyl]amino}butanoate + 2-oxoglutarate + O2 = (3R)-3-isocyanylbutanoate + succinate + 2 CO2 + 2 H2O (RHEA:74951)

Enzymes curated in Swiss-Prot (5 proteins, 5 organisms):
- Mycobacterium bovis (strain ATCC BAA-935 / AF2122/97): BQ2027_MB0100, (3R)-3-[(carboxymethyl)amino]fatty acid oxygenase/decarboxylase (P67756; physiological direction left-to-right; by similarity)
- Mycobacterium marinum (strain ATCC BAA-535 / M): mmaE, (3R)-3-[(carboxymethyl)amino]fatty acid oxygenase/decarboxylase (B2HKM3; physiological direction left-to-right; by similarity)
- Mycobacterium tuberculosis (strain ATCC 25618 / H37Rv): Rv0097, (3R)-3-[(carboxymethyl)amino]fatty acid oxygenase/decarboxylase (P9WG83; physiological direction left-to-right; by similarity)
- Mycobacterium tuberculosis (strain CDC 1551 / Oshkosh): MT0106, (3R)-3-[(carboxymethyl)amino]fatty acid oxygenase/decarboxylase (P9WG82; physiological direction left-to-right; by similarity)
- Streptomyces coeruleorubidus: ScoE, (3R)-3-[(carboxymethyl)amino]fatty acid oxygenase/decarboxylase (A0A3B6UEU3; physiological direction left-to-right; curator inference; PMID:32074393, PMID:33361191)

Literature: PMID:29906336, PMID:28634299, PMID:33361191
